Organism: Wolbachia sp. subsp. Brugia malayi (strain TRS)

Member: D-alanine--D-alanine ligase, gene ddl (Wbm0570), UniProt Q5GS66, EC 6.3.2.4
  2 D-alanine + ATP = D-alanyl-D-alanine + ADP + phosphate + H(+) [RHEA:11224]
  Cofactors: Mg(2+), Mn(2+)
  Location: Cytoplasm
  Function: Cell wall formation.
  Evidence for the pathway: by sequence model
Member: Phospho-N-acetylmuramoyl-pentapeptide-transferase, gene mraY (Wbm0643), UniProt Q5GRZ3, EC 2.7.8.13
  UDP-N-acetyl-alpha-D-muramoyl-L-alanyl-gamma-D-glutamyl-meso-2,6-diaminopimeloyl-D-alanyl-D-alanine + di-trans,octa-cis-undecaprenyl phosphate = di-trans,octa-cis-undecaprenyl diphospho-N-acetyl-alpha-D-muramoyl-L-alanyl-D-glutamyl-meso-2,6-diaminopimeloyl-D-alanyl-D-alanine + UMP [RHEA:28386]
  Cofactors: Mg(2+)
  Location: Cell membrane; Multi-pass membrane protein
  Evidence for the pathway: by sequence model
Member: UDP-N-acetylglucosamine 1-carboxyvinyltransferase, gene murA (Wbm0740), UniProt Q5GRP6, EC 2.5.1.7
  phosphoenolpyruvate + UDP-N-acetyl-alpha-D-glucosamine = UDP-N-acetyl-3-O-(1-carboxyvinyl)-alpha-D-glucosamine + phosphate [RHEA:18681]
  Location: Cytoplasm
  Evidence for the pathway: by sequence model
Member: UDP-N-acetylenolpyruvoylglucosamine reductase, gene murB (Wbm0778), UniProt Q5GRK8, EC 1.3.1.98
  UDP-N-acetyl-alpha-D-muramate + NADP(+) = UDP-N-acetyl-3-O-(1-carboxyvinyl)-alpha-D-glucosamine + NADPH + H(+) [RHEA:12248]
  Cofactors: FAD
  Location: Cytoplasm
  Function: Cell wall formation.
  Evidence for the pathway: by sequence model
Member: UDP-N-acetylmuramate--L-alanine ligase, gene murC (Wbm0118), UniProt Q5GTG5, EC 6.3.2.8
  UDP-N-acetyl-alpha-D-muramate + L-alanine + ATP = UDP-N-acetyl-alpha-D-muramoyl-L-alanine + ADP + phosphate + H(+) [RHEA:23372]
  Location: Cytoplasm
  Function: Cell wall formation.
  Evidence for the pathway: by sequence model
Member: UDP-N-acetylmuramoylalanine--D-glutamate ligase, gene murD (Wbm0508), UniProt Q5GSC8, EC 6.3.2.9
  UDP-N-acetyl-alpha-D-muramoyl-L-alanine + D-glutamate + ATP = UDP-N-acetyl-alpha-D-muramoyl-L-alanyl-D-glutamate + ADP + phosphate + H(+) [RHEA:16429]
  Location: Cytoplasm
  Evidence for the pathway: by sequence model
Member: UDP-N-acetylglucosamine--N-acetylmuramyl-(pentapeptide) pyrophosphoryl-undecaprenol N-acetylglucosamine transferase, gene murG (Wbm0557), UniProt Q5GS79, EC 2.4.1.227
  di-trans,octa-cis-undecaprenyl diphospho-N-acetyl-alpha-D-muramoyl-L-alanyl-D-glutamyl-meso-2,6-diaminopimeloyl-D-alanyl-D-alanine + UDP-N-acetyl-alpha-D-glucosamine = di-trans,octa-cis-undecaprenyl diphospho-[N-acetyl-alpha-D-glucosaminyl-(1->4)]-N-acetyl-alpha-D-muramoyl-L-alanyl-D-glutamyl-meso-2,6-diaminopimeloyl-D-alanyl-D-alanine + UDP + H(+) [RHEA:31227]
  Location: Cell membrane; Peripheral membrane protein; Cytoplasmic side
  Function: Cell wall formation. Catalyzes the transfer of a GlcNAc subunit on undecaprenyl-pyrophosphoryl-MurNAc-pentapeptide (lipid intermediate I) to form undecaprenyl-pyrophosphoryl-MurNAc-(pentapeptide)GlcNAc (lipid intermediate II).
  Evidence for the pathway: by sequence model

Pathway: peptidoglycan biosynthesis (cell wall biogenesis) in Wolbachia sp. subsp. Brugia malayi (strain TRS).
